Transcription factor: ZHX3 (zinc fingers and homeoboxes 3)
Species: Homo sapiens
Database: CollecTRI
Content: signed transcription factor to target gene interactions collected from curated and text-mined resources

Repressed targets (1):
- HK2 (hexokinase 2): ExTRI, NTNU curated; PMID 19273305

Targets with no sign in the literature, counted as activated by default (2):
- ZHX2 (zinc fingers and homeoboxes 2): ExTRI; PMID 19273305
- ZHX3 (zinc fingers and homeoboxes 3): ExTRI; PMID 19273305
